Organism: Homo sapiens
Source: CollecTRI2
Regulator class: DNA-binding transcription factor
Content: signed links from curated resources and from text mining of abstracts (ExTRI2); counts in brackets are statements of an increase or a decrease

Activated targets (18):
- BCL2 (BCL2 apoptosis regulator): ExTRI2; PMID 30543460
- BMP4 (bone morphogenetic protein 4): ExTRI2; PMID 15793308
- CDC42 (cell division cycle 42): ExTRI2; PMID 34233723
- CDKN1A (cyclin dependent kinase inhibitor 1A): ExTRI2, NTNU Curated (2 up, 0 down); PMID 22206000
- CDKN2A (cyclin dependent kinase inhibitor 2A): ExTRI2 (2 up, 0 down); PMID 22206000
- CXCR4 (C-X-C motif chemokine receptor 4): ExTRI2; PMID 34233723
- GATA4 (GATA binding protein 4): ExTRI2 (2 up, 0 down); PMID 29155983
- GLI1 (GLI family zinc finger 1): ExTRI2, GEREDB (2 up, 0 down); PMID 15793308
- GLI2 (GLI family zinc finger 2): ExTRI2, GEREDB (3 up, 0 down); PMID 15793308, 15039437
- MYOD1 (myogenic differentiation 1): ExTRI2; PMID 11856745
- MYOG (myogenin): ExTRI2; PMID 11262400
- NKX3-2 (NK3 homeobox 2): ExTRI2, GOA (4 up, 0 down); PMID 15024065
- NRAV (negative regulator of antiviral response): ExTRI2; PMID 37950445
- NREP (neuronal regeneration related protein): ExTRI2 (2 up, 0 down); PMID 32411720
- PAX3 (paired box 3): ExTRI2; PMID 15039437
- STAT5B (signal transducer and activator of transcription 5B): ExTRI2; PMID 32467227
- STAT6 (signal transducer and activator of transcription 6): ExTRI2; PMID 32467227
- TYK2 (tyrosine kinase 2): ExTRI2; PMID 32467227

Repressed targets (6):
- BAX (BCL2 associated X, apoptosis regulator): ExTRI2; PMID 30543460
- FOXC2 (forkhead box C2): GEREDB; PMID 19782461
- TP53 (tumor protein p53): ExTRI2; PMID 30543460
- CCNB1 (cyclin B1): ExTRI2 (0 up, 2 down); PMID 34837450
- ACTA1 (actin alpha 1, skeletal muscle): ExTRI2; PMID 29113690
- FOXC1 (forkhead box C1): GEREDB; PMID 19782461

Targets with no sign in the literature, given a positive sign by the database's default rules (3):
- TBX18 (T-box transcription factor 18): ExTRI2; PMID 19520072
- UNCX (UNC homeobox): ExTRI2; PMID 19520072
- BRCA1 (BRCA1 DNA repair associated): ExTRI2; PMID 7987315

Regulator: MEOX1 (mesenchyme homeobox 1)
